MNXR172784: reaction in the MetaNetX namespace

Reaction: H(+) + NADPH + Isopropylbenzaldehyde = NADP(+) + 2-Isopropylbenzyl alcohol
Mass and charge balanced.
Compounds:
- H(+) (MNXM1; mnx:PROTON), H, charge 1, SMILES [H+]
- NADPH (MNXM738702; chebi:57783), C21H26N7O17P3, charge -4, SMILES NC(=O)C1=CN([C@@H]2O[C@H](COP(=O)([O-])OP(=O)([O-])OC[C@H]3O[C@@H](N4C=NC5=C4N=CN=C5N)[C@H](OP(=O)([O-])[O-])[C@@H]3O)[C@@H](O)[C@H]2O)C=CC1
- Isopropylbenzaldehyde (MNXM819757; sabiorkM:31014), C10H12O, charge 0, SMILES CC(C)C1=CC=CC=C1C=O
- NADP(+) (MNXM5; chebi:58349), C21H25N7O17P3, charge -3, SMILES NC(=O)C1=CC=C[N+]([C@@H]2O[C@H](COP(=O)([O-])OP(=O)([O-])OC[C@H]3O[C@@H](N4C=NC5=C4N=CN=C5N)[C@H](OP(=O)([O-])[O-])[C@@H]3O)[C@@H](O)[C@H]2O)=C1
- 2-Isopropylbenzyl alcohol (MNXM819758; sabiorkM:31015), C10H14O, charge 0, SMILES CC(C)C1=CC=CC=C1CO
EC numbers: 1.1.1

The same reaction in each source database:
- SABIO-RK 14991: H+ + NADPH + Isopropylbenzaldehyde = NADP+ + 2-Isopropylbenzyl alcohol
